Argininosuccinic Acid
Salmo salar, Comparative Toxicogenomics Database, MeSH D001125

Effects on cell and tissue processes:
- [Dichlorodiphenyl Dichloroethylene affects regulation of cellular amino acid metabolic process] which results in decreased abundance of Argininosuccinic Acid, in Hepatocytes, Cells, Cultured (PMID 29148584)
